Caption: Schematic diagram of the dual role of the PI3K/Akt/mtor signaling pathway in infectious diseases. (A) Gram-positive bacterial infections. Staphylococcus aureus activates the host cell PI3K/Akt/mTOR pathway by secreting α-hemolysin (Hla), thereby promoting inflammation and causing endothelial cell damage. Conversely, Streptococcus pneumoniae utilizes pneumolysin (PLY) to inhibit the PI3K/Akt axis, subsequently inducing protective autophagy and enhancing host defense. (B) Gram-negative bacterial infections. Helicobacter pylori delivers the CagA protein via its type IV secretion system (T4SS), activating the c-Met-PI3K/Akt/mTOR axis, inhibiting macrophage autophagy and promoting immune evasion. Pseudomonas aeruginosa enhances its adhesion and biofilm formation ability, promoting colonization, by activating the PI3K/Akt pathway in epithelial cells. (C) Viral infections. DNA viruses such as hepatitis B virus (HBV) and Kaposi’s sarcoma-associated herpesvirus (KSHV) promote viral replication, angiogenesis, and tumorigenesis by activating the PI3K/Akt/mTOR pathway. RNA viruses like rotavirus and severe acute respiratory syndrome coronavirus 2 (SARS-CoV-2) hijack this pathway to maintain their own replication, reprogram host metabolism (e.g., glycolysis), and may lead to macrophage dysfunction and immune dysregulation. (D) Parasitic and fungal infections. Parasites such as Schistosoma japonicum eggs can promote hepatic stellate cell activation and liver fibrosis by activating the PI3K/Akt pathway. In fungal infections, pathogens can activate the PI3K/Akt/mTOR pathway in immune cells via pattern recognition receptors, thereby regulating the direction of inflammation (e.g., promoting Th2/Th17 responses) or enhancing antifungal immunity through non-classical immune cells (e.g., platelets)
Paper: The role and significance of the PI3K/Akt-mTOR signaling pathway in infectious diseases. Ganggang Sheng, et al. Front Cell Infect Microbiol. 2026 Mar 30;16(NA). PMC13070949, F3
Pathway figure: Dual role of the PI3K/Akt/mtor signaling pathway in infectious diseases
